Regulon: BAV2320 regulon
Organism: Bordetella petrii DSM 12804
Source: RegPrecise 3
Regulator type: Transcription factor
Size: 2 genes in 2 operons
Method: comparative genomics reconstruction; positions are relative to the first gene's start codon
Regulator family: GntR/MocR
Regulator locus tag: Bpet2044
Regulog: BAV2320 - Alcaligenaceae

Regulated operons:
- BAV2318. Site: TAAGGCACAGTTCT-(11)-ACCATAACAGATGA-(8)-TTGTCTGTTGCGGT-(11)-AACGGTGTGTCTGT at -666 (score 18.1). Genes: BAV2318 (Bpet2046): hypothetical protein.
- BAV2320. Site: ACAGACACACCGTT-(11)-ACCGCAACAGACAA-(8)-TCATCTGTTATGGT-(11)-AGAACTGTGCCTTA at -119 (score 14.2). Genes: BAV2320 (Bpet2044): Transcriptional regulator, GntR family.
